Guanine degradation in Saccharomyces cerevisiae (strain ATCC 204508 / S288c) (Baker's yeast)

Class: Purine metabolism

Sub-pathway: xanthine from guanine
Step 1 of 1: Probable guanine deaminase, gene GUD1 (YDL238C), UniProt Q07729, EC 3.5.4.3
  guanine + H2O + H(+) = xanthine + NH4(+) [RHEA:14665] PMID:15565584
  Cofactors: Zn(2+)
  Location: Cytoplasm
  Function: Catalyzes the hydrolytic deamination of guanine, producing xanthine and ammonia.
